MNXR165564: tRNA-queuosine alpha-mannosyltransferase

Reaction: GDP (MNXM1103285) + O-4''-alpha-D-mannosylqueuosine(34) in tRNA(Asp) (MNXM1563410) = GDP-alpha-D-mannose (MNXM1104188) + queuosine(34) in tRNA(Asp) (MNXM1563409)
Not balanced or not checked.
Compounds:
- GDP (MNXM1103285; chebi:58189), C10H12N5O11P2, charge -3, SMILES NC1=NC2=C(N=CN2[C@@H]2O[C@H](COP(=O)([O-])OP(=O)([O-])[O-])[C@@H](O)[C@H]2O)C(=O)N1
- O-4''-alpha-D-mannosylqueuosine(34) in tRNA(Asp) (MNXM1563410; rheaG:18581)
- GDP-alpha-D-mannose (MNXM1104188; chebi:57527), C16H23N5O16P2, charge -2, SMILES NC1=NC2=C(N=CN2[C@@H]2O[C@H](COP(=O)([O-])OP(=O)([O-])O[C@H]3O[C@H](CO)[C@@H](O)[C@H](O)[C@@H]3O)[C@@H](O)[C@H]2O)C(=O)N1
- queuosine(34) in tRNA(Asp) (MNXM1563409; rheaG:18572)
EC numbers: 2.4.1.110 (tRNA-queuosine alpha-mannosyltransferase)

The same reaction in each source database:
- Rhea 12885: queuosine(34) in tRNA(Asp) + GDP-alpha-D-mannose = O-4''-alpha-D-mannosylqueuosine(34) in tRNA(Asp) + GDP + H(+)
